MNXR168444: reaction in the MetaNetX namespace

Reaction: 2-oxoglutarate (MNXM1368744) + a 3-methyl fatty acyl-CoA (MNXM150962) + O2 (MNXM735438) = CO2 (MNXM13) + succinate (MNXM25) + a 2-hydroxy-3-methyl fatty acyl-CoA (MNXM6712)
Not balanced or not checked.
Compounds:
- 2-oxoglutarate (MNXM1368744; chebi:16810), C5H4O5, charge -2, SMILES O=C([O-])CCC(=O)C(=O)[O-]
- a 3-methyl fatty acyl-CoA (MNXM150962; chebi:83968), C25H37N7O17P3S*, charge -4, SMILES [*]C(C)CC(=O)SCCNC(=O)CCNC(=O)[C@H](O)C(C)(C)COP(=O)([O-])OP(=O)([O-])OC[C@H]1O[C@@H](N2C=NC3=C2N=CN=C3N)[C@H](O)[C@@H]1OP(=O)([O-])[O-]
- O2 (MNXM735438; chebi:15379), O2, charge 0, SMILES O=O
- CO2 (MNXM13; chebi:16526), CO2, charge 0, SMILES O=C=O
- succinate (MNXM25; chebi:30031), C4H4O4, charge -2, SMILES O=C([O-])CCC(=O)[O-]
- a 2-hydroxy-3-methyl fatty acyl-CoA (MNXM6712; chebi:58783), C25H37N7O18P3S*, charge -4, SMILES [*]C(C)C(O)C(=O)SCCNC(=O)CCNC(=O)[C@H](O)C(C)(C)COP(=O)([O-])OP(=O)([O-])OC[C@H]1O[C@@H](N2C=NC3=C2N=CN=C3N)[C@H](O)[C@@H]1OP(=O)([O-])[O-]

The same reaction in each source database:
- Rhea 43996: a 3-methyl fatty acyl-CoA + 2-oxoglutarate + O2 = a 2-hydroxy-3-methyl fatty acyl-CoA + succinate + CO2
